MNXR146139: L-Proline exchange

Reaction: L-proline (MNXM114) [side 1] = L-proline (MNXM114) [side 2]
Mass and charge balanced. Transport between compartments.
Compounds:
- L-proline (MNXM114; chebi:60039), C5H9NO2, charge 0, SMILES O=C([O-])[C@@H]1CCC[NH2+]1

The same reaction in each source database:
- BiGG EX_pro__L_e (L-Proline exchange): L-Proline [model boundary] = L-Proline [extracellular]
- BiGG PROPAT4te (Transport of Proline via Pat4): L-Proline [cytosol] = L-Proline [extracellular]
- BiGG PROtex (L-proline transport via diffusion (extracellular to periplasm)): L-Proline [periplasm] = L-Proline [extracellular]
- BiGG PROtm (L proline transport mitochondrial): L-Proline [mitochondrion] = L-Proline [cytosol]
- BiGG SK_pro__L_c (Sink pro L): L-Proline [model boundary] = L-Proline [cytosol]
- Rhea 73811: L-proline(in) = L-proline(out)
- SABIO-RK 12183: L-Proline [inside] <=> L-Proline [outside]
- SABIO-RK 13974: Proline [inside] <=> Proline [outside]
- ModelSEED rxn09193 (L-proline transport via diffusion (extracellular to periplasm); EX_pro_L_e; L-proline transport via diffusion; L-proline transport, diffusion; PROtex; Transport of L-proline; transport of l-proline (passive)): L-Proline [inside] = L-Proline [outside]
- ModelSEED rxn09720 (Transport of L-proline, mitochondrial; EX_pro_L_e; L-proline transport via diffusion; L-proline transport, diffusion; Transport of L-proline; U120; transport of l-proline (passive)): L-Proline [inside] = L-Proline [outside]
- ModelSEED rxn10945 (TRANS-RXNBWI-115362.ce.maizeexp.PRO_PRO; EX_pro_L_e; L-proline transport via diffusion; L-proline transport, diffusion; Transport of L-proline; transport of l-proline (passive)): L-Proline [outside] = L-Proline [inside]
- ModelSEED rxn11167 (rbs_521): Proline [outside] = L-Proline [inside]
- ModelSEED rxn11339 (rll_558): L-Proline [inside] = Proline [outside]
- ModelSEED rxn33419 (EX_pro_L_e; L-proline transport via diffusion; L-proline transport, diffusion; TR_met1061_c_g; Transport of L-proline; transport of l-proline (passive)): L-Proline [inside] = L-Proline [outside]
- ModelSEED rxn33420 (EX_pro_L_e; L-proline transport via diffusion; L-proline transport, diffusion; TR_met1061_c_v; Transport of L-proline; transport of l-proline (passive)): L-Proline [inside] = L-Proline [outside]
- VMH PROPAT4te: L-proline [extracellular] => L-proline [cytosol]
- VMH PROPAT4tepp: L-proline [periplasm] => L-proline [cytosol]
- VMH PRO_Ltex: L-proline [extracellular] => L-proline [periplasm]
- VMH PROte: L-proline [cytosol] => L-proline [extracellular]
- VMH PROtepp: L-proline [cytosol] => L-proline [periplasm]
- VMH PROtm: L-proline [cytosol] => L-proline [mitochondrion]
